MNXR103353: Previtamin D3 formation

Reaction: previtamin D3 = 7-dehydrocholesterol
Mass and charge balanced.
Compounds:
- previtamin D3 (MNXM727723; chebi:8403), C27H44O, charge 0, SMILES CC1=C(/C=C\C2=CCC[C@]3(C)[C@@H]([C@H](C)CCCC(C)C)CC[C@@H]23)C[C@@H](O)CC1
- 7-dehydrocholesterol (MNXM730454; chebi:17759), C27H44O, charge 0, SMILES CC(C)CCC[C@@H](C)[C@H]1CC[C@H]2C3=CC=C4C[C@@H](O)CC[C@]4(C)[C@H]3CC[C@]12C

The same reaction in each source database:
- BiGG PVD3 (Previtamin D3 formation): Previtamin D3 = Cholesta-5,7-dien-3beta-ol
- VMH PVD3: cholesta-5,7-dien-3beta-ol => Previtamin D3
